Possible Homo sapiens genes, matched automatically to the figure's text: HK2, G6PD, GAPDH, LDHA, PHGDH, FH, SHMT2, SHMT1, SLC1A5, GLS

Caption: Metabolic pathways involved in rectal cancer radioresistance, including significantly upregulated (marked in red) and downregulated (marked in green) abundances of proteins and metabolites in poor responders tumor tissues. *high effect size
Paper: Proteomic and metabolomic signatures of rectal tumor discriminate patients with different responses to preoperative radiotherapy. Anna Wojakowska, et al. Front Oncol. 2024;14(NA). PMC10896604, F4
Pathway figure: Metabolic pathways involved in rectal cancer radioresistance, including significantly upregulated (marked in red) and downregulated (marked in green) abundances of proteins and metabolites in poor responders tumor tissues
